2,3-Di-O-acyl-1-O-(6-O-alpha-D-galactosyl-beta-D-galactosyl)-D- glycerol (cpd12633) in ModelSEED biochemistry

formula C17H26O15R2, charge 0, mass 472.0; SMILES *C(=O)OC[C@H](CO[C@@H]1O[C@H](CO[C@H]2O[C@H](CO)[C@H](O)[C@H](O)[C@H]2O)[C@H](O)[C@H](O)[C@H]1O)OC(*)=O

Synonyms: 1,2-Diacyl-3-O-(alpha-D-galactosyl(1->6)-O-beta-D-galactosyl)-sn-glycerol; 2,3-Di-O-acyl-1-O-(6-O-alpha-D-galactosyl-beta-D-galactosyl)-D-glycerol; 3-[alpha-D-Galactosyl-(1->6)-beta-D-galactosyl]-1,2-diacyl-sn-glycerol; DGDG; Digalactosyl-diacylglycerol; Gal-alpha1->6Gal-beta1->3acyl2Gro; Galalpha1->6Galbeta1->3acyl2Gro

KEGG C04857, C06037

Formed in:
- H2O + 2 UDP-galactose + Glycerol-3-phosphate + 2 d <=> Phosphate + 2 CoA + 2,3-Di-O-acyl-1-O-(6-O-alpha-D-galactosyl-beta-D-galactosyl)-D- glycerol + 2 Uracil Diphosphate (rxn33923, EC 2.3.1.15, 2.3.1.51)
- UDP-galactose + MGDG <=> UDP + H+ + 2,3-Di-O-acyl-1-O-(6-O-alpha-D-galactosyl-beta-D-galactosyl)-D- glycerol (rxn39462)
- 2 MGDG <=> 2,3-Di-O-acyl-1-O-(6-O-alpha-D-galactosyl-beta-D-galactosyl)-D- glycerol + 1,2-Diacyl-sn-glycerol (rxn39464)
- UDP + H+ + TGDG <=> UDP-galactose + 2,3-Di-O-acyl-1-O-(6-O-alpha-D-galactosyl-beta-D-galactosyl)-D- glycerol (rxn39481)
Consumed in:
- H2O + 2,3-Di-O-acyl-1-O-(6-O-alpha-D-galactosyl-beta-D-galactosyl)-D- glycerol <=> beta D-Galactose + MGDG (rxn15468, EC 3.2.1.22)
- H2O + 2,3-Di-O-acyl-1-O-(6-O-alpha-D-galactosyl-beta-D-galactosyl)-D- glycerol <=> alpha-D-Galactose + MGDG (rxn15469, EC 3.2.1.22)
- H2O + 2,3-Di-O-acyl-1-O-(6-O-alpha-D-galactosyl-beta-D-galactosyl)-D- glycerol <=> Galactose + MGDG (rxn39463)